MFAP1 (Homo sapiens): relations recorded in Comparative Toxicogenomics Database
Gene-to-gene relations here were derived automatically, often by joining two papers through a shared chemical. They need not mean that one gene acts on the other.

MFAP1 has its expression controlled by FGF2 [PMID 37664457].
MFAP1 is affected by 2-methylcholine [PMID 21179406]; CGP 52608 [PMID 28238834]; FR900359 [PMID 37730182]; N(alpha)-methyl-L-tryptophan [PMID 31054353]; atrazine [PMID 22378314]; benzene [PMID 19162166]; benzo[a]pyrene [PMID 27901495]; bis(2-chloroethyl) sulfide [PMID 19845377]; caffeine [PMID 35688186]; carbamazepine [PMID 25979313]; coumestrol [PMID 19167446]; dicrotophos [PMID 28302478]; doxorubicin [PMID 29803840]; hexadecanoic acid [PMID 28073184]; ivermectin [PMID 32959892]; leflunomide [PMID 28988120]; ribonucleotide; temozolomide [PMID 31758290]; trichloroethene [PMID 26018768].
MFAP1 is in a complex with RORA.